ZW10 (Homo sapiens): relations recorded in Comparative Toxicogenomics Database
Gene-to-gene relations here were derived automatically, often by joining two papers through a shared chemical. They need not mean that one gene acts on the other.

ZW10 has its state changed by OGA.
ZW10 is affected by 2,3-dimethoxynaphthalene-1,4-dione [PMID 19031421]; 2-palmitoylglycerol [PMID 37199045]; Arsenic Trioxide [PMID 20458559]; Bisphenol B [PMID 34186270]; CGP 52608 [PMID 28238834]; Lactic Acid [PMID 30851411]; aflatoxin B1 [PMID 27153756, 28458013]; all-trans-retinoic acid [PMID 33167477]; aristolochic acid A [PMID 33212167]; bisphenol A [PMID 29275510]; bisphenol F [PMID 34186270]; cyclosporin A [PMID 20106945]; dicrotophos [PMID 28302478]; doxorubicin [PMID 29803840]; enzyme inhibitor [PMID 23301498]; ivermectin [PMID 32959892]; quercetin [PMID 15309432]; ribonucleotide; rotenone [PMID 33512557]; sunitinib [PMID 31533062]; temozolomide [PMID 31758290]; valproic acid [PMID 17292431, 23179753, 25979313].
ZW10 is in a complex with RORA.